MNXR177182: RXN-8334.c

Reaction: H(+) (MNXM1) + 3,4,6-trihydroxy-cis-cinnamate (MNXM481963) = 3-(4,6-dihydroxy-3-oxocyclohexa-1,4-dien-1-yl)acrylic acid (MNXM736975)
Mass and charge balanced.
Compounds:
- H(+) (MNXM1; mnx:PROTON), H, charge 1, SMILES [H+]
- 3,4,6-trihydroxy-cis-cinnamate (MNXM481963; seedM:cpd25046), C9H7O5, charge -1, SMILES O=C([O-])/C=C\C1=CC(O)=C(O)C=C1O
- 3-(4,6-dihydroxy-3-oxocyclohexa-1,4-dien-1-yl)acrylic acid (MNXM736975; chebi:133314), C9H8O5, charge 0, SMILES O=C(O)C=CC1=CC(=O)C(O)=CC1O
EC numbers: 5.3.-.-

The same reaction in each source database:
- ModelSEED rxn24824 (RXN-8334.c): H+ + 3-(2-propenoic acid)-4,6-hydroxy cyclohexa-2,5-dienone = 3,4,6-trihydroxy-cis-cinnamate
- ModelSEED rxn33458 (RXN-8334; rxn1346_m): H+ + 3-(2-propenoic acid)-4,6-hydroxy cyclohexa-2,5-dienone = 3,4,6-trihydroxy-cis-cinnamate
- ModelSEED rxn33721 (RXN-8334; rxn1346_x): H+ + 3-(2-propenoic acid)-4,6-hydroxy cyclohexa-2,5-dienone = 3,4,6-trihydroxy-cis-cinnamate
